Possible Homo sapiens genes, matched automatically to the figure's text: JAG2, JAG1, IFNG, GATA3, FOXP3, RORA

Caption: In mammals, there are four Notch receptors, Notch 1–4, and five Notch ligands, Jagged (Jag) 1 and 2, and Delta-like (Dll) 1, 3, and 4. When a Notch interacts with a Notch ligand, the γ-secretase complex proteolytically releases the Notch intracellular domain (NICD). NICD translocates into the nucleus, where it displaces a co-repressor complex from CSL and recruits a co-activator complex leading to Notch-dependent gene transcription. CSL-independent functions of NICD have been also reported. The Notch pathway has been proposed to govern differentiation of naive CD4+ T cells into each of the Th fates by directly controlling the expression of unique master regulatory transcription factors and hallmark cytokines. An alternative view is that the Notch pathway does not directly instruct Th fate decisions but regulates the basal T-cell activation, T-cell expansion and survival, and cytokine production of differentiated Th cells upon secondary stimulation.
Paper: Early signaling events that underlie fate decisions of naive CD4+ T cells towards distinct T-helper cell subsets. Hidehiro Yamane, et al. Immunol Rev. ;252(1):12-23. PMC3578301, F4
Pathway figure: Early signaling events that underlie fate decisions of naive CD4+ T cells towards distinct T-helper cell subsets
